PLP biosynthesis by the R5P-dependent pathway (PdxS/PdxT) in G
Crystal Structures Capture Three States in the Catalytic Cycle of a Pyridoxal Phosphate (PLP) Synthase. Amber Marie Smith, et al. J Biol Chem. 2015 Feb 27;290(9):5226-5239. PMC4342443, FIGURE 1

PLP biosynthesis by the R5P-dependent pathway (PdxS/PdxT) in G. stearothermophilus. A, glutaminase reaction of PdxT. B, synthase reactions of PdxS. I1 forms upon R5P addition to Lys-81, I2 upon ammonia addition to I1, and PLP upon G3P addition to I2. A proposed structure () for the I2 chromophore is shown.

Candidate Homo sapiens genes, from OCR of the figure and alias matching: PLP1
